Pathway: LPS lipid A biosynthesis
Organism: Streptococcus sanguinis (strain SK36)

Class: Bacterial outer membrane biogenesis

Member: Bifunctional protein GlmU, gene glmU (SSA_1642), UniProt A3CPC4, EC 2.7.7.23, 2.3.1.157
  alpha-D-glucosamine 1-phosphate + acetyl-CoA = N-acetyl-alpha-D-glucosamine 1-phosphate + CoA + H(+) [RHEA:13725]
  N-acetyl-alpha-D-glucosamine 1-phosphate + UTP + H(+) = UDP-N-acetyl-alpha-D-glucosamine + diphosphate [RHEA:13509]
  Cofactors: Mg(2+)
  Location: Cytoplasm
  Evidence for the pathway: by sequence model
